EC 2.6.1.44: alanine-glyoxylate transaminase (BRENDA) (part 4 of 5)
Reaction: L-alanine + glyoxylate = pyruvate + glycine

Protein in Arabidopsis thaliana: AGT1 (Q56YA5) (AGT1 nucleotide sequence) [Liepman 2001]; GGAT2 (Q9S7E9) (isoform GGT1; GGAT2 (Q9S7E9): EC2.6.1.4, EC2.6.1.2, EC2.6.1.44; isoform GGT2) [Liepman 2003]; AGT1 (Q56YA5) [Liepman 2019]; At3g08860 (Q9SR86) (At3g08860 (Q9SR86): ecotype Col 7) [Parthasarathy 2019]
Natural substrates and products in Arabidopsis thaliana: L-alanine + glyoxylate => pyruvate + glycine (photorespiratory enzyme) [Liepman 2001]; L-alanine + 3-hydroxypyruvate -> pyruvate + L-serine [Liepman 2019]; L-alanine + glyoxylate -> pyruvate + glycine [Liepman 2019, Parthasarathy 2019]; L-alanine + pyruvate -> pyruvate + L-alanine [Liepman 2019]; L-alanine + glyoxylate <=> pyruvate + glycine [Parthasarathy 2019]
Substrates and products in Arabidopsis thaliana: L-alanine + glyoxylate => pyruvate + glycine [Liepman 2001]; L-serine + glyoxylate => 3-hydroxy-2-oxopropanoate + glycine [Liepman 2001]; L-serine + pyruvate => 3-hydroxy-2-oxopropanoate + L-alanine [Liepman 2001]; L-alanine + glyoxylate -> pyruvate + glycine [Liepman 2003]; L-glutamate + glyoxylate -> 2-oxoglutarate + glycine [Liepman 2003]; enzymatic activity is not detected using beta-alanine as the amino donor with either pyruvate or glyoxylate as amino acceptors [Parthasarathy 2019]
Cofactors in Arabidopsis thaliana: pyridoxal 5'-phosphate [Liepman 2001, Parthasarathy 2019]; pyridoxal 5'-phosphate (PLP, is bound at the active site but is not held in place by covalent interactions) [Liepman 2019]; pyridoxal 5'-phosphate (PLP) [Parthasarathy 2019]
KM in Arabidopsis thaliana: 0.39 mM for L-serine (pH 7.0, 37°C, SGT activity, pyruvate as amino acceptor) [Liepman 2001]; 1.52 mM for L-serine (pH 7.0, 37°C, SGT activity, glyoxylate as amino acceptor) [Liepman 2001]; 101.2 mM for L-alanine (pH 7.0, 37°C, glyoxylate as amino acceptor) [Liepman 2001]; 0.14 mM for glyoxylate (cosubstrate L-glutamate, pH 7.5, 25°C) [Liepman 2003]; 0.21 mM for glyoxylate (cosubstrate L-glutamate, pH 7.5, 25°C) [Liepman 2003]; 0.31 mM for glyoxylate (cosubstrate L-alanine, pH 7.5, 25°C) [Liepman 2003]; 0.51 mM for glyoxylate (cosubstrate L-alanine, pH 7.5, 25°C) [Liepman 2003]; 1.97 mM for L-glutamate (pH 7.5, 25°C) [Liepman 2003]; 3.32 mM for L-glutamate (pH 7.5, 25°C) [Liepman 2003]; 3.56 mM for L-alanine (pH 7.5, 25°C) [Liepman 2003]; 4.76 mM for L-alanine (pH 7.5, 25°C) [Liepman 2003]; 0.56 mM for glyoxylate (at pH 8.0 and 30°C) [Parthasarathy 2019]; 0.63 mM for L-alanine (at pH 8.0 and 30°C) [Parthasarathy 2019]
Function in Arabidopsis thaliana: in the enzyme crystal, another dimer related by noncrystallographic symmetry makes close interactions to form a tetramer mediated in part by an extra carboxyl-terminal helix conserved in plant homologues of AGT1. Residues Tyr35' and Arg36', entering the active site from the other subunits in the dimer, mediate interactions between AGT and L-serine when used as a substrate. Structural model of AGT1 and structure-function analysis, structure comparisons, detailed overview [Liepman 2019]; physiological function (Arabidopsis thaliana alanine:glyoxylate aminotransferase 1 (AGT1) is a multifunctional class IV aminotransferase protein that catalyzes transamination reactions using L-serine, L-alanine, and L-asparagine as amino donors and glyoxylate, pyruvate, and hydroxypyruvate as amino acceptors. AGT1 is a peroxisomal aminotransferase with a central role in photorespiration. This enzyme catalyzes various aminotransferase reactions, including serine:glyoxylate, alanine:glyoxylate, and asparagine:glyoxylate transaminations) [Liepman 2019]; evolution (aminotransferase enzymes function via a bimolecular double displacement ping-pong mechanism where an amino acid usually serves as the amino donor and an alpha-keto acid serves as the amino acceptor. Aminotransferases are ubiquitous in the three domains of life and are involved in a variety of metabolic pathways including amino acid metabolism, nitrogen assimilation, gluconeogenesis, responses to a number of biotic/abiotic stresses, and among other pathways. The aminotransferase gene family in the model plant Arabidopsis thaliana consists of 44 genes, eight of which are suggested to be alanine aminotransferases. One of the putative alanine aminotransferases genes, At3g08860, is attributed the function of alanine:glyoxylate aminotransferase/beta-alanine:pyruvate aminotransferase based on the analysis of gene expression networks and homology to other beta-alanine aminotransferases in plants) [Parthasarathy 2019]; metabolism (the expression of At3g08860 is highly coordinated with the genes of the uracil degradation pathway leading to the non-proteinogenic amino acid beta-alanine) [Parthasarathy 2019]; structural analysis and homology modeling of the At3g08860-encoded enzyme [Parthasarathy 2019]; physiological function (the enzyme produces beta-alanine, which is an osmoprotectant in plants) [Parthasarathy 2019]
Expression in Arabidopsis thaliana: up-regulated (the enzyme is specifically upregulated in response to osmotic stress, but not other stresses (beta-alanine is an osmoprotectant in plants)) [Parthasarathy 2019]
Localisation in Arabidopsis thaliana: peroxisome [Liepman 2001, Liepman 2003]; peroxisome (the C-terminal tripeptide Ser-Arg-Ile (residues 399-401) constitute a type 1 peroxisomal targeting sequence (PTS1)) [Liepman 2019]; mitochondrion (the first 93 nucleotides of the full-length cDNA are predicted to encode the signal sequence that denote localization to the mitochondria) [Parthasarathy 2019]
Source tissue in Arabidopsis thaliana: leaf [Liepman 2001]; seedling [Liepman 2001]; leaf (mature) [Liepman 2003]; leaf (mature leaf) [Liepman 2003]; not in root [Liepman 2003]; root [Liepman 2003]; seedling (grown in dark or in light) [Liepman 2003]; silique (green) [Liepman 2003]; silique (green silique) [Liepman 2003]
Variants in Arabidopsis thaliana: P251L (the sat mutation likely affects the dimer interface near the catalytic site, phenotype overview. The point mutation renders the sat mutant plants lethally stunted when grown in normal atmospheric conditions) [Liepman 2019]
Subunits in Arabidopsis thaliana: dimer (2 * 45000, SDS-PAGE) [Liepman 2001]; x * 53300, calculated [Liepman 2003]; x * 53400, calculated [Liepman 2003]; dimer (crystal structure, enzyme in solution, catalytic enzyme form) [Liepman 2019]; tetramer (in the enzyme crystal, another dimer related by noncrystallographic symmetry makes close interactions to form a tetramer mediated in part by an extra carboxyl-terminal helix conserved in plant homologues of AGT1) [Liepman 2019]; x * 50000, SDS-PAGE [Parthasarathy 2019]; x * 50000, recombinant His-tagged enzyme, SDS-PAGE [Parthasarathy 2019]
Molecular weight in Arabidopsis thaliana: 45000 Da (2 * 45000, SDS-PAGE) [Liepman 2001]; 90000 Da [Liepman 2001]; 92140 Da (AGT1, calculated from gel filtration) [Liepman 2001]; 53300 Da (x * 53300, calculated) [Liepman 2003]; 53400 Da (x * 53400, calculated) [Liepman 2003]
pH optimum in Arabidopsis thaliana: 8 (assay at) [Parthasarathy 2019]
Temperature optimum in Arabidopsis thaliana: 30 °C (assay at) [Parthasarathy 2019]
Crystal structure in Arabidopsis thaliana: enzyme in apoform and complexed with L-serine, large, greenish-yellow crystals grow from drops containing equal volumes of 11 mg/ml protein in 0.2 mM PLP, 10% glycerol, and 100 mM Tris-HCl, pH 8.5, and precipitant solution containing 4.1-4.2 M sodium formate, equilibration against the same precipitant, several days, at room temperature, X-ray diffraction structure determination and analysis at 2.2 A and 2.1 A resolution, respectively, modelling [Liepman 2019]
Cloning in Arabidopsis thaliana: cDNA for AGT1 expressed in Escherichia coli BL-21 [Liepman 2001]; expressed in Escherichia coli BL21-CodonPlus-RIPL mutants auxotrophic for the amino acids L-alanine and beta-alanine [Parthasarathy 2019]; locus At3g08860, DNA and amino acid sequence determination, analysis, and comparisons, recombinant expression of the enzyme lacking the N-terminal signal sequence and functional complementation of two Escherichia coli mutants (panD and HYE032) auxotrophic for the amino acids, L-alanine (proteinogenic) and beta-alanine (non-proteinogenic). The enzyme is not able to complement the Escherichia coli mutant DL39, that harbors a mutation in the tyrosine aminotransferase (tyrB) gene which leads to auxotrophy for L-tyrosine and L-phenylalanine. Recombinant expression of His-tagged enzyme in Escherichia coli [Parthasarathy 2019]
Purification in Arabidopsis thaliana: recombinant enzyme [Liepman 2001]; recombinant His-tagged enzyme from Escherichia coli [Parthasarathy 2019]; TALON metal affinity resin column chromatography [Parthasarathy 2019]
Names used in Arabidopsis thaliana: GGT [Liepman 2003]; AGT1 [Liepman 2019]; alanine:glyoxylate aminotransferase 1 [Liepman 2019]; see also EC 2.6.1.45 and 2.6.1.14 [Liepman 2019]; alanine aminotransferase [Parthasarathy 2019]; alanine:glyoxylate aminotransferase [Parthasarathy 2019]; alanine:glyoxylate aminotransferase/beta-alanine:pyruvate aminotransferase [Parthasarathy 2019]; At3g08860 [Parthasarathy 2019]; At3g08860 (locus name) [Parthasarathy 2019]; L-alanine:glyoxylate aminotransferase [Parthasarathy 2019]; bifunctional enzyme, see also EC 2.6.1.18 [Parthasarathy 2019]

Protein in Aedes aegypti: studied in [Han 2002, Han 2006b]; AGT (Q3LSM4) (Yellowfever mosquito) [Han 2006a]
Natural substrates and products in Aedes aegypti: L-alanine + glyoxylate => pyruvate + glycine [Han 2002]
Substrates and products in Aedes aegypti: glycine + pyruvate => glyoxylate + L-alanine [Han 2002]; L-2-aminobutyrate + glyoxylate => 2-oxobutanoate + glycine [Han 2002]; L-arginine + pyruvate => 5-guanidino-2-oxopentanoate + L-alanine [Han 2002]; L-cysteine + pyruvate => 3-mercapto-2-oxopropanoate + L-alanine [Han 2002]; L-glutamine + glyoxylate => 2-oxoglutaramate + glycine [Han 2002]; L-glutamine + pyruvate => 2-oxoglutaramate + L-alanine [Han 2002]; L-histidine + glyoxylate => 3-(1H-imidazol-4-yl)-2-oxopropanoate + glycine [Han 2002]; L-methionine + glyoxylate => 4-methylsulfanyl-2-oxobutanoate + glycine [Han 2002]; L-methionine + pyruvate => 4-methylsulfanyl-2-oxobutanoate + L-alanine [Han 2002]; L-phenylalanine + glyoxylate => phenylpyruvate + glycine [Han 2002]; L-phenylalanine + pyruvate => phenylpyruvate + L-alanine [Han 2002]; L-serine + glyoxylate => 3-hydroxy-2-oxopropanoate + glycine [Han 2002]; L-serine + pyruvate => 3-hydroxy-2-oxopropanoate + L-alanine [Han 2002]; L-tryptophan + glyoxylate => 3-indole-2-oxopropanoate + glycine [Han 2002]; L-tryptophan + pyruvate => 3-indole-2-oxopropanoate + L-alanine [Han 2002]; aminoadipate, asparagine, aspartate, glutamate, isoleucine, lysine, threonine and valine are no substrates [Han 2002]; 3-hydroxykynurenine + glyoxylate -> xanthurenic acid + glycine [Han 2006a]; kynurenine + glyoxylate -> 4-(2-aminophenyl)-2,4-dioxobutanoate + glycine [Han 2006a]; L-alanine + glyoxylate -> pyruvate + glycine [Han 2006a, Han 2006b]
Cofactors in Aedes aegypti: pyridoxal 5'-phosphate (0.04 mM) [Han 2006a]; pyridoxal 5'-phosphate (dependent) [Han 2006b]
KM in Aedes aegypti: 1.6 mM for glyoxylate (pH 7.0, 50°C, alanine as amino donor) [Han 2002]; 18 mM for L-alanine (pH 7.0, 50°C, glyoxylate as amino acceptor) [Han 2002]; 2.6 mM for L-alanine (in 100 mM potassium phosphate buffer (pH 7.5) for 5 min at 45°C) [Han 2006a]; 3.7 mM for kynurenine (in 100 mM potassium phosphate buffer (pH 7.5) for 5 min at 45°C) [Han 2006a]; 18 mM for 3-hydroxykynurenine (in 100 mM potassium phosphate buffer (pH 7.5) for 5 min at 45°C) [Han 2006a]; 34 mM for L-alanine (in 100 mM potassium phosphate buffer (pH 7.5) for 5 min at 45°C) [Han 2006a]
kcat in Aedes aegypti: 16 s-1 for glyoxylate (pH 7.0, 50°C, L-alanine as amino donor) [Han 2002]; 20 s-1 for L-alanine (pH 7.0, 50°C, glyoxylate as amino acceptor) [Han 2002]; 12 s-1 for kynurenine (in 100 mM potassium phosphate buffer (pH 7.5) for 5 min at 45°C) [Han 2006a]; 20 s-1 for 3-hydroxykynurenine (in 100 mM potassium phosphate buffer (pH 7.5) for 5 min at 45°C) [Han 2006a]; 34.2 s-1 for L-alanine (in 100 mM potassium phosphate buffer (pH 7.5) for 5 min at 45°C) [Han 2006a]; 117 s-1 for L-alanine (in 100 mM potassium phosphate buffer (pH 7.5) for 5 min at 45°C) [Han 2006a]
Source tissue in Aedes aegypti: pupa [Han 2006a]
Subunits in Aedes aegypti: homodimer (x-ray crystallography) [Han 2006b]
pH optimum in Aedes aegypti: 7-10 [Han 2002]; 9 (best pH for activity towards alanine) [Han 2002]; 9 [Han 2006a]
pH range in Aedes aegypti: 6-10 [Han 2002]; 7-10 (high activity levels are noted at pH 7.0-10.0) [Han 2006a]
Temperature optimum in Aedes aegypti: 60 °C (alanine as substrate) [Han 2002]
Temperature range in Aedes aegypti: 20-80 °C [Han 2002]; 80 °C (high activity even at 80°C) [Han 2006a]
pH stability in Aedes aegypti: 6 (shows little activity at pH 6.0) [Han 2006a]; 7-10 (high activity levels are noted at pH 7.0-10.0) [Han 2006a]
Thermal stability in Aedes aegypti: 80 °C (high activity even at 80°C) [Han 2006a]
Crystal structure in Aedes aegypti: hanging drop vapour diffusion method with 12% polyethylene glycol 8000, 0.13 M magnesium acetate, 4% butanol, and 0.1 M cacodylic acid at pH 6.5 [Han 2006b]
Cloning in Aedes aegypti: cDNA isolation [Han 2002]; expressed in Sf9 cells [Han 2006a]
Purification in Aedes aegypti: DEAE-Sepharose chromatography, phenyl-Sepharose chromatography, hydroxyapatite chromatography, and gel filtration [Han 2006a]
Names used in Aedes aegypti: 3-hydroxykynurenine transaminase/alanine glyoxylate transaminase [Han 2002]; 3-hydroxykynurenine transaminase [Han 2006a]; AGT [Han 2006a, Han 2006b]; alanine glyoxylate aminotransferase [Han 2006a, Han 2006b]

Protein in Mus musculus: mouse [Noguchi 1978]; Agxt2 (Q3UEG6) [Caplin 2012, Han 2019]; studied in [Rodionov 2014]
Natural substrates and products in Mus musculus: L-alanine + glyoxylate => pyruvate + glycine [Noguchi 1978]; L-alanine + glyoxylate <=> pyruvate + glycine [Han 2019]
Substrates and products in Mus musculus: L-alanine + glyoxylate => pyruvate + glycine (isoenzyme 1) [Noguchi 1978]; L-alanine + glyoxylate => pyruvate + glycine (isoenzyme 2 highly specific, little or no activity with other amino donors/acceptors) [Noguchi 1978]; L-alanine + hydroxypyruvate => pyruvate + L-serine (isoenzyme 1) [Noguchi 1978]; L-alanine + phenylpyruvate => pyruvate + L-phenylalanine (isoenzyme 1) [Noguchi 1978]; L-asparagine + glyoxylate => 4-amino-2,4-dioxobutanoate + glycine (isoenzyme 1) [Noguchi 1978]; L-glutamine + glyoxylate => 2-oxoglutaramate + glycine (isoenzyme 1) [Noguchi 1978]; L-histidine + glyoxylate => 3-(1H-imidazol-4-yl)-2-oxopropanoate + glycine (isoenzyme 1) [Noguchi 1978]; L-isoleucine + glyoxylate => 3-methyl-2-oxopropanoate + glycine (isoenzyme 1) [Noguchi 1978]; L-leucine + glyoxylate => 4-methyl-2-oxopentanoate + glycine (isoenzyme 1) [Noguchi 1978]; L-methionine + glyoxylate => 4-methylsulfanyl-2-oxobutanoate + glycine (isoenzyme 1) [Noguchi 1978]; L-phenylalanine + glyoxylate => phenylpyruvate + glycine (isoenzyme 1) [Noguchi 1978]; L-serine + glyoxylate => 3-hydroxy-2-oxopropanoate + glycine (isoenzyme 1) [Noguchi 1978]; L-serine + pyruvate => 3-hydroxy-2-oxopropanoate + L-alanine (isoenzyme 1) [Noguchi 1978]; L-tyrosine + glyoxylate => 3-(4-hydroxyphenyl)-2-oxopropanoate + glycine (isoenzyme 1) [Noguchi 1978]; L-valine + glyoxylate => 3-methyl-2-oxobutanoate + glycine (isoenzyme 1) [Noguchi 1978]; isoenzyme 1, little or no activity with 2-oxoglutarate as amino acceptor and alanine, serine, glutamic acid, isoleucine, methionine, glutamine, asparagine, valine, aspartic acid, leucine, phenylalanine, tyrosine, histidine, tryptophan or 5-hydroxytryptophan [Noguchi 1978]; Nomega,Nomega-dimethyl-L-arginine + pyruvate -> 5-(N,N-dimethylcarbamidamido)-2-oxopentanoate + alanine [Caplin 2012]
Cofactors in Mus musculus: pyridoxal 5'-phosphate [Han 2019]
Activators (+) in Mus musculus: glucagon (induced by, isoenzyme 1 is increased in activity) [Noguchi 1978]
Inhibitors (-) in Mus musculus: hydroxylamine (isoenzyme; isoenzyme 1) [Noguchi 1978]; Isonicotinic acid hydrazide (isoenzyme 1 and isoenzyme 2) [Noguchi 1978]; Semicarbazide (isoenzyme; isoenzyme 1) [Noguchi 1978]
KM in Mus musculus: 0.2 mM for glyoxylate (pH 8.2, 37°C, isoenzyme 1, alanine as amino donor) [Noguchi 1978]; 0.72 mM for glyoxylate (pH 8.0, 37°C, alanine as amino donor) [Noguchi 1978]; 1.4 mM for L-alanine (pH 8.2, 37°C, isoenzyme 1, glyoxylate as amino acceptor) [Noguchi 1978]; 25 mM for L-alanine (pH 8.2, 37°C, isoenzyme 2, glyoxylate as amino acceptor) [Noguchi 1978]
Specific activity in Mus musculus: 23.2 µmol/min/mg (isoenzyme 1) [Noguchi 1978]
Localisation in Mus musculus: mitochondrion [Caplin 2012, Han 2019]
Source tissue in Mus musculus: liver [Noguchi 1978, Han 2019]; kidney [Caplin 2012]
Subunits in Mus musculus: dimer (2 * 38000, isoenzyme 1, SDS-PAGE) [Noguchi 1978]
Molecular weight in Mus musculus: 38000 Da (2 * 38000, isoenzyme 1, SDS-PAGE) [Noguchi 1978]; 77000 Da [Noguchi 1978]; 80000 Da (sucrose-density-gradient centrifugation) [Noguchi 1978]
pH optimum in Mus musculus: 8.1-8.4 (isoenzyme 2) [Noguchi 1978]; 8.3-8.6 [Noguchi 1978]
pI in Mus musculus: 5.9 (isoelectric focusing on a pH 3.5-10 ampholine gradient) [Noguchi 1978]
Storage in Mus musculus: -20°C, 50 mM potassium phosphate buffer, pH 7.5, 0.1 mM pyridoxal 5'-phosphate, 1 mM 2-mercaptoethanol, may be stored for at least 4 weeks without loss of either activity [Noguchi 1978]; 0-6°C, 50 mM potassium phosphate buffer, pH 7.5, 0.1 mM pyridoxal 5'-phosphate, 1 mM 2-mercaptoethanol, may be stored for at least 2 weeks with little loss of either activity [Noguchi 1978]
Cloning in Mus musculus: used in knockout experiments [Caplin 2012]
Purification in Mus musculus: isoenzyme 1 and 2 [Noguchi 1978]
Application in Mus musculus: medicine (infusion of asymmetric dimethylarginines causes a 3- to 4fold increase in plasma and urine asymmetric dimethylarginine levels and a 2- to 3fold increase in plasma and urine levels of the asymmetric dimethylarginine-specific metabolite of AGXT2, alpha-keto-delTA-(N,N-dimethylguanidino)valeric acid. Plasma levels of alpha-keto-delTA-(N,N-dimethylguanidino)valeric acid are elevated 32fold in the mice, which underwent bilateral nephrectomy. Neither bilateral nephrectomy nor asymmetric dimethylarginine infusion causes upregulation of AGXT2 expression or activity) [Rodionov 2014]
Names used in Mus musculus: AGXT2 [Caplin 2012, Rodionov 2014, Han 2019]; alanine-glyoxylate aminotransferase-2 [Caplin 2012]; AGT2 [Han 2019]; alanine glyoxalate transaminase 2 [Han 2019]

Protein in Saccharomyces cerevisiae: 101D, commercial baker's yeast [Takada 1985]; expression in Ashbya gossypii [Kato 2005]; AGX1 (P43567) [Meyer 2005, Schlosser 2004]
Natural substrates and products in Saccharomyces cerevisiae: L-alanine + glyoxylate => pyruvate + glycine (regulatory enzyme in the glyoxylate pathway of glycine and serine biosynthesis from tricarboxylic acid-cycle intermediates) [Takada 1985]
Substrates and products in Saccharomyces cerevisiae: L-alanine + glyoxylate => pyruvate + glycine [Takada 1985]; utilizes only glyoxylate as amino acceptor, hydroxypyruvate, 2-oxoglutarate, phenylpyruvate and 2-oxo-4-methyl-thiobutyrate are inactive, only L-alanine as amino donor, L-serine, L-threonine, L-glutamic acid, L-glutamine, L-aspartic acid, L-asparagine, L-ornithine, L-leucine, L-valine, L-isoleucine, L-histidine, L-phenylalanine, L-tryptophan and L-tyrosine are no substrates [Takada 1985]; L-alanine + glyoxylate -> pyruvate + glycine [Kato 2005, Meyer 2005]
Cofactors in Saccharomyces cerevisiae: pyridoxal 5'-phosphate [Takada 1985, Meyer 2005]; pyridoxal 5'-phosphate (0.04 mM) [Kato 2005]
Inhibitors (-) in Saccharomyces cerevisiae: amino-oxyacetic acid [Takada 1985]; hydroxylamine [Takada 1985]; Isonicotinic acid hydrazide [Takada 1985]; Semicarbazide [Takada 1985]
KM in Saccharomyces cerevisiae: 0.7 mM for glyoxylate (pH 8.2, 37°C, isoenzyme 2, alanine as amino donor) [Takada 1985]; 2.1 mM for L-alanine (pH 8.2, 37°C, glyoxylate as amino acceptor) [Takada 1985]; 0.18 mM for glyoxylate (pH 8.0, 37°C) [Meyer 2005]; 2.26 mM for L-alanine (pH 8.0, 37°C) [Meyer 2005]
Specific activity in Saccharomyces cerevisiae: 180.2 µmol/min/mg [Takada 1985]; 160 µmol/min/mg (pH 8.0, 37°C) [Meyer 2005]
Variants in Saccharomyces cerevisiae: enzyme knockout strain, 2% residual activity, no glycine auxotrophic phenotype. Glycine auxtrophy requires additional deletion of genes for threonine aldolase, and for mitochondrial and cytosolic serine hydroxymethyltransferase [Schlosser 2004]
Subunits in Saccharomyces cerevisiae: dimer (2 * 40000, SDS-PAGE) [Takada 1985]; dimer (crystallization data) [Meyer 2005]
Molecular weight in Saccharomyces cerevisiae: 40000 Da (2 * 40000, SDS-PAGE) [Takada 1985]; 80000 Da (sucrose-density-gradient centrifugation) [Takada 1985]
pH optimum in Saccharomyces cerevisiae: 8.5 [Takada 1985]
pI in Saccharomyces cerevisiae: 7 (isoelectric focusing of the crude extract on a pH 3.0-10 pharmalyte gradient, 3 activity peaks with pI 7.4, 7.8 and 8.3) [Takada 1985]
Storage in Saccharomyces cerevisiae: -20°C, 25 mM-potassium phosphate buffer, pH 7.5, containing 100 mM NaCl, 0.1 mM pyridoxal 5'-phosphate and 10% glycerol, my be stored for at least 3 months without loss of activity [Takada 1985]; 0-4°C, little or no activity is lost when stored for 2 weeks [Takada 1985]
Cloning in Saccharomyces cerevisiae: expressed in Ashbya gossypii strain ATCC10895 [Kato 2005]
Application in Saccharomyces cerevisiae: nutrition (overexpression of enzyme in Ashbya gossypii, use for production of riboflavin for human and animal feed supplement) [Kato 2005]
Names used in Saccharomyces cerevisiae: alanine:glyoxylate aminotransferase [Kato 2005]; AGX [Schlosser 2004]

Protein in Drosophila melanogaster: Agxt (Q9W3Z3) (fruit fly) [Han 2002]
Natural substrates and products in Drosophila melanogaster: L-alanine + glyoxylate => pyruvate + glycine [Han 2002]
Substrates and products in Drosophila melanogaster: glycine + pyruvate => glyoxylate + L-alanine [Han 2002]; L-2-aminobutyrate + glyoxylate => 2-oxobutanoate + glycine [Han 2002]; L-arginine + pyruvate => 5-guanidino-2-oxopentanoate + L-alanine [Han 2002]; L-cysteine + pyruvate => 3-mercapto-2-oxopropanoate + L-alanine [Han 2002]; L-histidine + glyoxylate => 3-(1H-imidazol-4-yl)-2-oxopropanoate + glycine [Han 2002]; L-histidine + pyruvate => 3-(1H-imidazol-4-yl)-2-oxopropanoate + L-alanine [Han 2002]; L-methionine + glyoxylate => 4-methylsulfanyl-2-oxobutanoate + glycine [Han 2002]; L-methionine + pyruvate => 4-methylsulfanyl-2-oxobutanoate + L-alanine [Han 2002]; L-phenylalanine + glyoxylate => phenylpyruvate + glycine [Han 2002]; L-phenylalanine + pyruvate => phenylpyruvate + L-alanine [Han 2002]; L-serine + glyoxylate => 3-hydroxy-2-oxopropanoate + glycine [Han 2002]; L-serine + pyruvate => 3-hydroxy-2-oxopropanoate + L-alanine [Han 2002]; L-tryptophan + glyoxylate => 3-indole-2-oxopropanoate + glycine [Han 2002]; L-tryptophan + pyruvate => 3-indole-2-oxopropanoate + L-alanine [Han 2002]; L-tyrosine + glyoxylate => 3-(4-hydroxyphenyl)-2-oxopropanoate + glycine [Han 2002]; L-tyrosine + pyruvate => 3-(4-hydroxyphenyl)-2-oxopropanoate + L-alanine [Han 2002]; aminoadipate, asparagine, aspartate, glutamate, isoleucine, lysine, threonine and valine are no substrates [Han 2002]
KM in Drosophila melanogaster: 51 mM for pyruvate (pH 7.0, 50°C, serine as amino donor) [Han 2002]; 64 mM for glyoxylate (pH 7.0, 50°C, alanine as amino donor) [Han 2002]; 149 mM for L-alanine (pH 7.0, 50°C, glyoxylate as amino acceptor) [Han 2002]; 256 mM for L-serine (pH 7.0, 50°C, glyoxylate as amino acceptor) [Han 2002]
kcat in Drosophila melanogaster: 113 s-1 for glyoxylate (pH 7.0, 50°C, L-alanine as amino donor) [Han 2002]; 131 s-1 for L-alanine (pH 7.0, 50°C, glyoxylate as amino acceptor) [Han 2002]
pH optimum in Drosophila melanogaster: 7-10 [Han 2002]; 9 (best pH for activity towards alanine) [Han 2002]
pH range in Drosophila melanogaster: 6-10 [Han 2002]
Temperature optimum in Drosophila melanogaster: 30-80 °C (alanine as substrate) [Han 2002]
Temperature range in Drosophila melanogaster: 20-80 °C [Han 2002]
Names used in Drosophila melanogaster: serine pyruvate aminotransferase [Han 2002]

Protein in Canis lupus familiaris: dog [Noguchi 1978]
Natural substrates and products in Canis lupus familiaris: L-alanine + glyoxylate => pyruvate + glycine [Noguchi 1978]
Substrates and products in Canis lupus familiaris: L-alanine + hydroxypyruvate => pyruvate + L-serine [Noguchi 1978]; L-alanine + phenylpyruvate => pyruvate + L-phenylalanine (isoenzyme 1, less effectively acceptor) [Noguchi 1978]; L-serine + glyoxylate => 3-hydroxy-2-oxopropanoate + glycine [Noguchi 1978]; L-serine + pyruvate => 3-hydroxy-2-oxopropanoate + L-alanine (isoenzyme 1) [Noguchi 1978]; isoenzyme 1, little or no activity with 2-oxoglutarate as amino acceptor and alanine, serine, glutamic acid, isoleucine, methionine, glutamine, asparagine, valine, aspartic acid, leucine, phenylalanine, tyrosine, histidine, tryptophan or 5-hydroxytryptophan [Noguchi 1978]
Activators (+) in Canis lupus familiaris: glucagon (induced by, isoenzyme 1 is increased in activity) [Noguchi 1978]
Inhibitors (-) in Canis lupus familiaris: hydroxylamine (isoenzyme 1) [Noguchi 1978]; Semicarbazide (isoenzyme 1) [Noguchi 1978]
KM in Canis lupus familiaris: 0.13 mM for glyoxylate (pH 8.2, 37°C, isoenzyme 1, alanine as amino donor) [Noguchi 1978]; 3 mM for L-alanine (pH 8.2, 37°C, isoenzyme 1, glyoxylate as amino acceptor) [Noguchi 1978]; 3.9 mM for L-alanine (pH 8.2, 37°C, isoenzyme 1, glyoxylate as amino acceptor) [Noguchi 1978]
Specific activity in Canis lupus familiaris: 2.64 µmol/min/mg (isoenzyme 2) [Noguchi 1978]; 2.93 µmol/min/mg (isoenzyme 2) [Noguchi 1978]; 91 µmol/min/mg (isoenzyme 1) [Noguchi 1978]
Source tissue in Canis lupus familiaris: liver [Noguchi 1978]
Subunits in Canis lupus familiaris: dimer (2 * 38000, isoenzyme 1, SDS-PAGE) [Noguchi 1978]
Molecular weight in Canis lupus familiaris: 38000 Da (2 * 38000, isoenzyme 1, SDS-PAGE) [Noguchi 1978]; 77000 Da [Noguchi 1978]; 80000 Da (sucrose-density-gradient centrifugation) [Noguchi 1978]; 175000 Da [Noguchi 1978]
pH optimum in Canis lupus familiaris: 8.3-8.6 [Noguchi 1978]
Storage in Canis lupus familiaris: -20°C, 50 mM potassium phosphate buffer, pH 7.5, 0.1 mM pyridoxal 5'-phosphate, 1 mM 2-mercaptoethanol, may be stored for at least 4 weeks without loss of either activity [Noguchi 1978]; 0-6°C, 50 mM potassium phosphate buffer, pH 7.5, 0.1 mM pyridoxal 5'-phosphate, 1 mM 2-mercaptoethanol, may be stored for at least 2 weeks with little loss of either activity [Noguchi 1978]
Purification in Canis lupus familiaris: isoenzyme 1 [Noguchi 1978]

Protein in Thermococcus litoralis: studied in [Sakuraba 2004]; agt (Q9C4M4) [Sakuraba 2008]
Substrates and products in Thermococcus litoralis: L-alanine + glyoxylate -> glycine + pyruvate [Sakuraba 2004]; strict specificity for L-alanine and glyoxylate as substrates [Sakuraba 2004]
Inhibitors (-) in Thermococcus litoralis: hydroxylamine (10 mM, complete inhibition) [Sakuraba 2004]; L-Penicillamine (10 mM, 86% inhibition) [Sakuraba 2004]; not inhibitory: 10 mM EDTA, 10 mM p-chloromercuribenzoate [Sakuraba 2004]
KM in Thermococcus litoralis: 0.32 mM for glyoxylate [Sakuraba 2004]; 0.92 mM for L-alanine [Sakuraba 2004]
Specific activity in Thermococcus litoralis: 29 µmol/min/mg (37°C, pH 7.5) [Sakuraba 2004]
Subunits in Thermococcus litoralis: N-terminal animo acid sequence [Sakuraba 2004]; tetramer (4 * 42000, SDS-PAGE, 4 * 45169, claculated) [Sakuraba 2004]
Molecular weight in Thermococcus litoralis: 42000 Da (4 * 42000, SDS-PAGE, 4 * 45169, claculated) [Sakuraba 2004]; 45169 Da (4 * 42000, SDS-PAGE, 4 * 45169, claculated) [Sakuraba 2004]; 170000 Da (PAGE) [Sakuraba 2004]
pH optimum in Thermococcus litoralis: 7.5 [Sakuraba 2004]
Temperature optimum in Thermococcus litoralis: activity increases with temperature from 37°C to 90°C [Sakuraba 2004]
Thermal stability in Thermococcus litoralis: 80 °C (10 min, stabel up to) [Sakuraba 2004]; 90 °C (10 min, less than 50% residual activity) [Sakuraba 2004]
Crystal structure in Thermococcus litoralis: crystallization of the native and selenomethionyl alanine:glyoxylate aminotransferase is performed using the hanging-drop vapour-diffusion method. Crystal struture is determined at 2.3 A resolution [Sakuraba 2008]; crystallization of the native and selenomethionyl enzyme is performed using the hanging-drop vapour-diffusion method. Crystal structure is determined at 2.3 A resolution [Sakuraba 2008]; native enzyme and selenomethionine derivative, to 2.3 A and 2.55 A resolution, respectively. Enzyme is a tetramer. The monomer consists of an N-terminal arm of residues 117, a small domain from residues 1847 and 295405 and a large domain of residues 48294. The amino-acid residues involved in cofactor binding are Asn175, Tyr206, Lys234 and Arg242. The guanidino group of Arg361 forms a salt bridge with one carboxylate of the maleate, Thr108 forms a salt bridge with the side-chain carboxylate of the maleate [Sakuraba 2008]
Cloning in Thermococcus litoralis: expression in Escherichia coli [Sakuraba 2008]
Purification in Thermococcus litoralis: recombinant enzyme [Sakuraba 2008]
Names used in Thermococcus litoralis: AGT [Sakuraba 2008]; alanine:glyoxylate aminotransferase [Sakuraba 2008]

References:
[Noguchi 1978] Noguchi, T.; Okuno, E.; Takada, Y.; Minatogawa, Y.; Okai, K.; Kido, R. Characteristics of hepatic alanine-glyoxylate aminotransferase in different mammalian species (1978), Biochem. J., 169, 113-122.
[Takada 1985] Takada, Y.; Noguchi, T. Characteristics of alanine: glyoxylate aminotransferase from Saccharomyces cerevisiae, a regulatory enzyme in the glyoxylate pathway of glycine and serine biosynthesis from tricarboxylic acid-cycle intermediates (1985), Biochem. J., 231, 157-163.
[Liepman 2001] Liepman, A.H.; Olsen, L.J. Peroxisomal alanine: glyoxylate aminotransferase (AGT1) is a photorespiratory enzyme with multiple substrates in Arabidopsis thaliana (2001), Plant J., 25, 487-498.
[Han 2002] Han, Q.; Li, J. Comparative characterization of Aedes 3-hydroxykynurenine transaminase/alanine glyoxylate transaminase and Drosophila serine pyruvate aminotransferase (2002), FEBS Lett., 527, 199-204.
[Kato 2005] Kato, T.; Park, E.Y. Expression of alanine:glyoxylate aminotransferase gene from Saccharomyces cerevisiae in Ashbya gossypii (2005), Appl. Microbiol. Biotechnol., 71, 46-52.
[Meyer 2005] Meyer, P.; Liger, D.; Leulliot, N.; Quevillon-Cheruel, S.; Zhou, C.Z.; Borel, F.; Ferrer, J.L.; Poupon, A.; Janin, J.; van Tilbeurgh, H. Crystal structure and confirmation of the alanine:glyoxylate aminotransferase activity of the YFL030w yeast protein (2005), Biochimie, 87, 1041-1047.
[Sakuraba 2004] Sakuraba, H.; Kawakami, R.; Takahashi, H.; Ohshima, T. Novel archaeal alanine:glyoxylate aminotransferase from Thermococcus litoralis (2004), J. Bacteriol., 186, 5513-5518.
[Liepman 2003] Liepman, A.H.; Olsen, L.J. Alanine aminotransferase homologs catalyze the glutamate:glyoxylate aminotransferase reaction in peroxisomes of Arabidopsis (2003), Plant Physiol., 131, 215-227.
[Schlosser 2004] Schlosser, T.; Gatgens, C.; Weber, U.; Stahmann, K.P. Alanine:glyoxylate aminotransferase of Saccharomyces cerevisiae-encoding gene AGX1 and metabolic significance (2004), Yeast, 21, 63-73.
[Han 2006a] Han, Q.; Kim, S.R.; Ding, H.; Li, J. Evolution of two alanine glyoxylate aminotransferases in mosquito (2006), Biochem. J., 397, 473-481.
[Han 2006b] Han, Q.; Robinson, H.; Gao, Y.G.; Vogelaar, N.; Wilson, S.R.; Rizzi, M.; Li, J. Crystal structures of Aedes aegypti alanine glyoxylate aminotransferase (2006), J. Biol. Chem., 281, 37175-37182.
[Sakuraba 2008] Sakuraba, H.; Yoneda, K.; Takeuchi, K.; Tsuge, H.; Katunuma, N.; Ohshima, T. Structure of an archaeal alanine:glyoxylate aminotransferase (2008), Acta Crystallogr. Sect. D, 64, 696-699.
[Caplin 2012] Caplin, B.; Wang, Z.; Slaviero, A.; Tomlinson, J.; Dowsett, L.; Delahaye, M.; Salama, A.; Salama, A.; Wheeler, D.C.; Leiper, J. Alanine-glyoxylate aminotransferase-2 metabolizes endogenous methylarginines, regulates NO, and controls blood pressure (2012), Arterioscler. Thromb. Vasc. Biol., 32, 2892-2900.
[Rodionov 2014] Rodionov, R.N.; Martens-Lobenhoffer, J.; Brilloff, S.; Hohenstein, B.; Jarzebska, N.; Jabs, N.; Kittel, A.; Maas, R.; Weiss, N.; Bode-B๖ger, S.M. Role of alanine:glyoxylate aminotransferase 2 in metabolism of asymmetric dimethylarginine in the settings of asymmetric dimethylarginine overload and bilateral nephrectomy (2014), Nephrol. Dial. Transplant., 29, 2035-2042.
[Han 2019] Han, Q.; Yang, C.; Lu, J.; Zhang, Y.; Li, J. Metabolism of oxalate in humans a potential role kynurenine aminotransferase/glutamine transaminase/cysteine conjugate beta-lyase plays in hyperoxaluria (2019), Curr. Med. Chem., 26, 4944-4963 .
[Liepman 2019] Liepman, A.H.; Vijayalakshmi, J.; Peisach, D.; Hulsebus, B.; Olsen, L.J.; Saper, M.A. Crystal structure Of photorespiratory alanine glyoxylate aminotransferase 1 (AGT1) from Arabidopsis thaliana (2019), Front. Plant Sci., 10, 1229 .
[Parthasarathy 2019] Parthasarathy, A.; Adams, L.E.; Savka, F.C.; Hudson, A.O. The Arabidopsis thaliana gene annotated by the locus tag At3g08860 encodes alanine aminotransferase (2019), Plant Direct, 3, e00171 .